EC 2.6.1.37: 2-aminoethylphosphonate-pyruvate transaminase (BRENDA)
Reaction: (2-aminoethyl)phosphonate + pyruvate = 2-phosphonoacetaldehyde + L-alanine
Class: Transferases > Transferring nitrogenous groups > Transaminases
Synonyms: (2-aminoethyl)phosphonate aminotransferase, (2-aminoethyl)phosphonate transaminase, (2-aminoethyl)phosphonic acid aminotransferase, 2-aminoethylphosphonate aminotransferase, 2-aminoethylphosphonate-pyruvate aminotransferase, aminotransferase, (2-aminoethyl)phosphonate
KEGG pathways: Alanine, aspartate and glutamate metabolism; Carbon fixation in photosynthetic organisms; Microbial metabolism in diverse environments; Phosphonate and phosphinate metabolism
MetaCyc pathways: 2-aminoethylphosphonate biosynthesis; 2-aminoethylphosphonate degradation I; 2-aminoethylphosphonate degradation II; C4 photosynthetic carbon assimilation cycle, NAD-ME type; C4 photosynthetic carbon assimilation cycle, PEPCK type; L-alanine biosynthesis II; L-alanine degradation II (to D-lactate); L-alanine degradation III; L-alanine degradation V (oxidative Stickland reaction); L-alanine degradation VI (reductive Stickland reaction); anaerobic energy metabolism (invertebrates, cytosol)
BRENDA pathways: C4 and CAM-carbon fixation; alanine metabolism

Protein in Pseudomonas aeruginosa: studied in [Dumora 1983, Lacoste 1993, Lacoste 1992]; Q51573 (encoded by phnW gene) [Kim 2002]; phnW (Q9I434) [Panmanee 2017]
Reaction and mechanism in Pseudomonas aeruginosa: (2-aminoethyl)phosphonate + pyruvate = 2-phosphonoacetaldehyde + L-alanine (ping-pong bi-bi mechanism) [Dumora 1983]; (2-aminoethyl)phosphonate + pyruvate = 2-phosphonoacetaldehyde + L-alanine (stereochemistry, 2-aminoethylphosphonate-pyruvate transaminase catalyses the abstraction of the pro-S hydrogen atom at the prochiral C2 carbon of 2-aminoethylphosphonate) [Lacoste 1993]
Natural substrates and products in Pseudomonas aeruginosa: (2-aminoethyl)phosphonate + pyruvate -> 2-phosphonoacetaldehyde + L-alanine [Panmanee 2017]
Substrates and products in Pseudomonas aeruginosa: (2-aminoethyl)phosphonate + pyruvate -> 2-phosphonoacetaldehyde + L-alanine (highly specific for pyruvate and (2-aminoethyl)phosphonate, no activity with D-penicillamine, N-ethylmaleimide, iodoacetamide, 3-aminopropylphosphonate and taurine) [Dumora 1983]; (2-aminoethyl)phosphonate + pyruvate -> 2-phosphonoacetaldehyde + L-alanine (trivial name ciliatine) [Dumora 1983]; (2-aminoethyl)phosphonate + pyruvate -> 2-phosphonoacetaldehyde + L-alanine [Lacoste 1993]; 2-aminoethylarsonic acid + pyruvate -> alanine + 2-arsonoacetaldehyde [Lacoste 1992]
Cofactors in Pseudomonas aeruginosa: pyridoxal 5'-phosphate (a pyridoxal phosphate protein, 4 mol of pyridoxal phosphate per mol of enzyme) [Dumora 1983]
Inhibitors (-) in Pseudomonas aeruginosa: 4-aminobutyrate (inhibitor/substrate ratio = 3, 8% inhibition) [Dumora 1983]; acetate (inhibitor/substrate ratio = 3, 20% inhibition) [Dumora 1983]; Aminomethylphosphonate (inhibitor/substrate ratio = 3, 50% inhibition) [Dumora 1983]; Aminomethylsulfonate (inhibitor/substrate ratio = 3, 20% inhibition) [Dumora 1983]; Aminooxyacetate (1 mM, 100% inhibition) [Dumora 1983]; beta-Alanine (inhibitor/substrate ratio = 3, 20% inhibition) [Dumora 1983]; D-cycloserine (1 mM, 40% inhibition) [Dumora 1983]; DL-1-Aminobutylphosphonate (inhibitor/substrate ratio = 3, 22% inhibition) [Dumora 1983]; DL-1-Aminopentylphosphonate (inhibitor/substrate ratio = 3, 22% inhibition) [Dumora 1983]; ethylphosphonate (inhibitor/substrate ratio = 3, 94% inhibition) [Dumora 1983]; ethylsulfonate (inhibitor/substrate ratio = 3, 12% inhibition) [Dumora 1983]; HgCl2 (1 mM, 100% inhibition) [Dumora 1983]; hydroxylamine (1 mM, 50% inhibition) [Dumora 1983]; L-cysteine (10 mM, 35% inhibition) [Dumora 1983]; methylphosphonate (inhibitor/substrate ratio = 3, 90% inhibition) [Dumora 1983]; phenylhydrazine (1 mM, 20% inhibition) [Dumora 1983]; Propylphosphonate (inhibitor/substrate ratio = 3, 65% inhibition) [Dumora 1983]
Ki in Pseudomonas aeruginosa: 1 mM for ethylphosphonate [Dumora 1983]; 1.55 mM for methylphosphonate [Dumora 1983]; 2.8 mM for Propylphosphonate [Dumora 1983]; 3.85 mM for Aminomethylphosphonate [Dumora 1983]
KM in Pseudomonas aeruginosa: 3.5 mM for pyruvate (pH 8.5, 30°C) [Dumora 1983]; 3.85 mM for 2-aminoethylphosphonate (pH 8.5, 30°C) [Dumora 1983]; 4 mM for 2-Aminoethylarsonic acid (pH 8.5, 30°C) [Lacoste 1992]
Specific activity in Pseudomonas aeruginosa: 16.64 µmol/min/mg [Dumora 1983]
Function in Pseudomonas aeruginosa: malfunction (gene phnW, encoding 2-aminoethylphosphonate:pyruvate aminotransferase, exhibits reduced expression in the oxyR mutant compared to wild-type bacteria. A phnW mutant is more susceptible to tert-butyl-hydroperoxide (t-BOOH) treatment than wild-type bacteria. This may be due to a reduced efficiency for this strain to degrade t-BOOH relative to wild-type organisms because of modulation of AHP gene transcription in the phnW mutant. Provision of the phnW gene in trans can also protect a strain lacking AhpC and Ohr proteins (ohr ahpC mutant), that have previously been shown to be highly susceptible to organic hydroperoxides including t-BOOH. The phnW mutant degrades only 55% of the t-BOOH compared to the 80% degradation observed in wild-type bacteria at the end of assay) [Panmanee 2017]; physiological function (the OxyR-regulated phnW gene encoding enzyme 2-aminoethylphosphonate:pyruvate aminotransferase helps protect Pseudomonas aeruginosa from tert-butyl hydroperoxide. The LysR member of bacterial transactivators, OxyR, governs transcription of genes involved in the response to H2O2 and organic (alkyl) hydroperoxides (AHP) in the Gram-negative pathogen, Pseudomonas aeruginosa. Analysis of binding of OxyR to the phnW promoter, binding sequence determination, overview. The enzyme PhnW influences the degradation of tert-butyl-hydroperoxide (t-BOOH), but purified does not show a direct ability to degrade t-BOOH in vitro. Tert-butyl-hydroperoxide can cause apoptosis) [Panmanee 2017]
Subunits in Pseudomonas aeruginosa: tetramer (4 * 16500, SDS-PAGE) [Dumora 1983, Kim 2002]
Molecular weight in Pseudomonas aeruginosa: 16500 Da (4 * 16500, SDS-PAGE) [Dumora 1983, Kim 2002]; 65000 Da (gel filtration) [Dumora 1983]
pH optimum in Pseudomonas aeruginosa: 8.5-9 [Dumora 1983]; 8 (assay at) [Panmanee 2017]
pH range in Pseudomonas aeruginosa: 7.3-10.8 (approx. 20% of maximal activity at pH 7.3, approx. 60% of maximal activity at pH 10.8, no activity above pH 11.5) [Dumora 1983]
Temperature optimum in Pseudomonas aeruginosa: 50 °C [Dumora 1983]; 37 °C (assay at) [Panmanee 2017]
Thermal stability in Pseudomonas aeruginosa: 70 °C (inactivation) [Dumora 1983]
Storage in Pseudomonas aeruginosa: -20°C, several months, no loss of activity [Dumora 1983]
Purification in Pseudomonas aeruginosa: poly(ethyleneimine), heat treatment, ammonium sulfate, DEAE-cellulose, hydroxyapatite, Ultrogel AcA [Dumora 1983]
Names used in Pseudomonas aeruginosa: 2-aminoethylphosphonate:pyruvate aminotransferase [Panmanee 2017]; PA1310 [Panmanee 2017]; phnW [Panmanee 2017]

Protein in Salmonella enterica: serovar Thyphimurium [Kim 2002]; studied in [Chen 2002]
Reaction and mechanism in Salmonella enterica: (2-aminoethyl)phosphonate + pyruvate = 2-phosphonoacetaldehyde + L-alanine (bi-bi ping-pong mechanism) [Kim 2002]
Substrates and products in Salmonella enterica: (2-aminoethyl)phosphonate + pyruvate <=> 2-phosphonoacetaldehyde + L-alanine (highly specific for (2-aminoethyl)phosphonate, no activity with oxaloacetate as NH3 donor) [Kim 2002]; 2-phosphonoacetaldehyde + D-alanine -> (2-aminoethyl)phosphonate + pyruvate (L-alanine is preferred but not absolutely required) [Kim 2002]; alpha-ketoglutarate + L-alanine -> L-glutamate + pyruvate (0.25% of the kcat observed with 2-phosphonoacetaldehyde) [Kim 2002]
KM in Salmonella enterica: 0.009 mM for 2-phosphonoacetaldehyde (pH 8.5, 25°C, synthesis of (2-aminoethyl)phosphonate) [Kim 2002]; 0.15 mM for pyruvate (pH 8.5, 25°C, synthesis of 2-phosphonoacetaldehyde) [Kim 2002]; 0.19 mM for 2-phosphonoacetaldehyde (pH 8.5, 25°C, R340A mutant enzyme) [Kim 2002]; 0.5 mM for pyruvate (pH 8.5, 25°C, R340K mutant enzyme) [Kim 2002]; 1.11 mM for (2-aminoethyl)phosphonate (pH 8.5, 25°C, synthesis of 2-phosphonoacetaldehyde) [Kim 2002]; 1.4 mM for L-alanine (pH 8.5, 25°C, synthesis of (2-aminoethyl)phosphonate) [Kim 2002]; 2.8 mM for D-alanine (pH 8.5, 25°C, R340K mutant enzyme) [Kim 2002]; 2.9 mM for 2-phosphonoacetaldehyde (pH 8.5, 25°C, R340K mutant enzyme) [Kim 2002]; 3.7 mM for D-alanine (pH 8.5, 25°C, R340A mutant enzyme) [Kim 2002]; 6.1 mM for pyruvate (pH 8.5, 25°C, R340A mutant enzyme) [Kim 2002]; 11 mM for D-alanine (pH 8.5, 25°C) [Kim 2002]; 20 mM for L-alanine (pH 8.5, 25°C, R340K mutant enzyme) [Kim 2002]; 26 mM for 2-aminoethylphosphonate (pH 8.5, 25°C, R340A mutant enzyme) [Kim 2002]; 140 mM for L-alanine (pH 8.5, 25°C, R340A mutant enzyme) [Kim 2002]
kcat in Salmonella enterica: 0.02 s-1 for (2-aminoethyl)phosphonate (pH 8.5, 25°C, synthesis of 2-phosphonoacetaldehyde, R340K and R340A mutant enzymes) [Kim 2002]; 0.02 s-1 for 2-phosphonoacetaldehyde (pH 8.5, 25°C, synthesis of (2-aminoethyl)phosphonate, R340A mutant enzyme) [Kim 2002]; 0.04 s-1 for D-alanine (pH 8.5, 25°C, synthesis of (2-aminoethyl)phosphonate) [Kim 2002]; 0.6 s-1 for 2-phosphonoacetaldehyde (pH 8.5, 25°C, synthesis of (2-aminoethyl)phosphonate, R340K mutant enzyme) [Kim 2002]; 7.4 s-1 for (2-aminoethyl)phosphonate (pH 8.5, 25°C, synthesis of 2-phosphonoacetaldehyde) [Kim 2002]; 9.3 s-1 for L-alanine (pH 8.5, 25°C, synthesis of (2-aminoethyl)phosphonate) [Kim 2002]; 9.3 s-1 for 2-phosphonoacetaldehyde (pH 8.5, 25°C, synthesis of (2-aminoethyl)phosphonate) [Kim 2002]
Variants in Salmonella enterica: D168A (no activity) [Kim 2002]; K194L (no activity) [Kim 2002]; K194R (no activity) [Kim 2002]; R340A (partial activity) [Kim 2002]; R340K (partial activity) [Kim 2002]
Subunits in Salmonella enterica: dimer (2 * 42000, SDS-PAGE) [Kim 2002]
Molecular weight in Salmonella enterica: 42000 Da (2 * 42000, SDS-PAGE) [Kim 2002]; 100000 Da (gel filtration) [Kim 2002]
pH optimum in Salmonella enterica: 6.5-9.5 (synthesis of 2-phosphonoacetaldehyde) [Kim 2002]; 7.5-8.5 (synthesis of (2-aminoethyl)phosphonate) [Kim 2002]
Crystal structure in Salmonella enterica: crystals of Se-Met containing 2-aminoethylphosphonate-pyruvate transaminase, hanging drop vapor diffusion at 4°C, enzyme solution containing 0.45 mM protein, 8 mM phosphate buffer, pH 7.5, 0.8 mM dithiothreitol and 20 mM phosphonacetaldehyde is equilibrated against a reservoir solution containing 200 mM ammonium acetate, 100 mM sodium citrate, pH 5.0, and 10-13% monomethyl polyethylene glycol 5000, yellow crystals appear within 2 weeks [Chen 2002]
Cloning in Salmonella enterica: expression in Escherichia coli [Kim 2002]
Purification in Salmonella enterica: recombinant enzyme, amonium sulfate, DEAE-cellulose [Kim 2002]; enzyme containing Se-Met [Chen 2002]

Protein in Bacillus cereus: studied in [La Nauze 1968]
Natural substrates and products in Bacillus cereus: (2-aminoethyl)phosphonate + pyruvate -> 2-phosphonoacetaldehyde + L-alanine [La Nauze 1968]
Inhibitors (-) in Bacillus cereus: DL-1-Aminoethylphosphonate (weak inhibition) [La Nauze 1968]; DL-1-Aminopropylphosphonate (weak inhibition) [La Nauze 1968]
pH optimum in Bacillus cereus: 8.4 (assay at) [La Nauze 1968]
Temperature optimum in Bacillus cereus: 25 °C (assay at) [La Nauze 1968]
Temperature range in Bacillus cereus: 30-65 °C (approx. 70% of maximal activity at 30°C, approx. 35% of maximal activity at 65°C) [La Nauze 1968]

Protein in Pseudomonas aeruginosa 1C / Pseudomonas aeruginosa ATCC 15692 / Pseudomonas aeruginosa CIP 104116 / Pseudomonas aeruginosa DSM 22644 / Pseudomonas aeruginosa JCM 14847 / Pseudomonas aeruginosa LMG 12228 / Pseudomonas aeruginosa PRS 101: phnW (Q9I434) [Panmanee 2017]
Natural substrates and products in Pseudomonas aeruginosa 1C / Pseudomonas aeruginosa ATCC 15692 / Pseudomonas aeruginosa CIP 104116 / Pseudomonas aeruginosa DSM 22644 / Pseudomonas aeruginosa JCM 14847 / Pseudomonas aeruginosa LMG 12228 / Pseudomonas aeruginosa PRS 101: (2-aminoethyl)phosphonate + pyruvate -> 2-phosphonoacetaldehyde + L-alanine [Panmanee 2017]

References:
[La Nauze 1968] La Nauze, J.M.; Rosenberg, H. The identification of 2-phosphonoacetaldehyde as an intermediate in the degradation of 2-aminoethylphosphonate by Bacillus cereus (1968), Biochim. Biophys. Acta, 165, 438-447.
[Dumora 1983] Dumora, C.; Lacoste, A.M.; Cassaigne, A. Purification and properties of 2-aminoethylphosphonate:pyruvate aminotransferase from Pseudomonas aeruginosa (1983), Eur. J. Biochem., 133, 119-125.
[Lacoste 1993] Lacoste, A.M.; Dumora, C.; Balas, L.; Hammerschmidt, F.; Vercauteren, J. Stereochemistry of the reaction catalysed by 2-aminoethylphosphonate aminotransferase. A 1H-NMR study (1993), Eur. J. Biochem., 215, 841-844.
[Lacoste 1992] Lacoste, A.M.; Dumora, C.; Ali, B.R.S.; Neuzil, E.; Dixon, H.B.F. Utilization of 2-aminoethylarsonic acid in Pseudomonas aeruginosa (1992), J. Gen. Microbiol., 138, 1283-1287.
[Kim 2002] Kim, A.D.; Baker, A.S.; Dunaway-Mariano, D.; Metcalf, W.W.; Wanner, B.L.; Martin, B.M. The 2-aminoethylphosphonate-specific transaminase of the 2-aminoethylphosphonate degradation pathway (2002), J. Bacteriol., 184, 4134-4140.
[Chen 2002] Chen, C.C.; Zhang, H.; Kim, A.D.; Howard, A.; Sheldrick, G.M.; Mariano-Dunaway, D.; Herzberg, O. Degradation pathway of the phosphonate ciliatine: crystal structure of 2-aminoethylphosphonate transaminase (2002), Biochemistry, 41, 13162-13169.
[Panmanee 2017] Panmanee, W.; Charoenlap, N.; Atichartpongkul, S.; Mahavihakanont, A.; Whiteside, M.D.; Winsor, G.; Brinkman, F.S.L.; Mongkolsuk, S.; Hassett, D.J. The OxyR-regulated phnW gene encoding 2-aminoethylphosphonate pyruvate aminotransferase helps protect Pseudomonas aeruginosa from tert-butyl hydroperoxide (2017), PLoS ONE, 12, e0189066 .